A compound

## Properties
* Formula: C10H16Cl3NOS
* Exact mass: 303.0018
* Mol weight: 304.66

## Classification
* Pesticides > Pesticides > Herbicides > Thiocarbamate herbicides

Name of this compound: Tri-allate
KEGG compound C18813
Also called: Triallate

## Cross-references
* CAS: 2303-17-5
* PubChem: 124489487
